Complex: Glycosylphosphatidylinsitol ethanolamine-phosphate transferase II complex
Organism: Homo sapiens
Complex Portal accession: CPX-2677
Also called: GPI-ET-III complex; GPI ethanolamine phosphate transferase 2 complex

Ethanolamine phosphate transferase involved in glycosylphosphatidylinositol (GPI)-anchor biosynthesis. Transfers ethanolamine phosphate to the 6-position of the GPI second mannose in Man-Man-Man-(EtNP)Man-GlcN-(acyl)PI, sequentially following the addition of a phosphoethanolamine moiety to the third mannose by GPI-ET-III complex (CPX-2679).

Properties: PIGF acts to stablize the PIGG enzyme.

Gene Ontology: CP2 mannose-ethanolamine phosphotransferase activity (GO:0051267); endoplasmic reticulum membrane (GO:0005789)

Components:
PIGF (GPI ethanolamine phosphate transferase, stabilizing subunit, UniProt Q07326)
PIGG (GPI ethanolamine phosphate transferase 2, catalytic subunit, UniProt Q5H8A4)

Disease: Autosomal recessive form of non-syndromic intellectual disability [MONDO:0019502].
EC: 2
Reactome: R-HSA-162728
Evidence: biological system reconstruction evidence based on inference from background scientific knowledge used in manual assertion (ECO:0005547)
References: PMID 32156170, PMID 29484956